UDP-N-acetyl-alpha-D-fucosamine biosynthesis (MetaCyc pathway; reactions matched in BKMS-react)

- UDP-N-acetylglucosamine 4,6-dehydratase (configuration-retaining) (EC 4.2.1.135): UDP-N-acetyl-alpha-D-glucosamine = UDP-2-acetamido-2,6-dideoxy-alpha-D-xylo-hex-4-ulose + H2O
   note: natural substrates
   ids: MetaCyc RXN-13252; BRENDA BR50327
-  (EC 1.1.1): UDP-N-acetyl-alpha-D-fucosamine + NADP+ = UDP-2-acetamido-2,6-dideoxy-alpha-D-xylo-hex-4-ulose + NADPH + H+
   note: natural substrates
   ids: MetaCyc RXN-14769
-  (EC 1.1.1): UDP-N-acetyl-alpha-D-fucosamine + NAD+ = UDP-2-acetamido-2,6-dideoxy-alpha-D-xylo-hex-4-ulose + NADH + H+
   note: natural substrates
   ids: MetaCyc RXN-14769_WOP
Gene names in square brackets are Swiss-Prot proteins with that EC number.